beta-D-GlcA-(1->4)-alpha-D-Gal-(1->6)-alpha-D-Man-(1->2)-alpha-D-Man-(1->3)-alpha-D-GalNAc-PP-Und (cpd47339) in ModelSEED biochemistry

formula C87H140NO33P2, charge -3, mass 1789.997; SMILES CC(=O)N[C@H]1[C@@H](OP(=O)([O-])OP(=O)([O-])OC/C=C(/C)CC/C=C(/C)CC/C=C(/C)CC/C=C(/C)CC/C=C(/C)CC/C=C(/C)CC/C=C(/C)CC/C=C(/C)CC/C=C(\C)CC/C=C(\C)CCC=C(C)C)O[C@H](CO)[C@H](O)[C@@H]1O[C@H]1O[C@H](CO)[C@@H](O)[C@H](O)[C@@H]1O[C@H]1O[C@H](CO[C@H]2O[C@H](CO)[C@H](O[C@@H]3O[C@H](C(=O)[O-])[C@@H](O)[C@H](O)[C@H]3O)[C@H](O)[C@H]2O)[C@@H](O)[C@H](O)[C@@H]1O; InChIKey AQGIIVZETYWOET-LONCRHHISA-K

Synonyms: beta-D-glucuronosyl-(1->4)-alpha-D-galactopyranosyl-(1->6)-alpha-D-mannopyranosyl-(1->3)-alpha-D-mannopyranosyl-(1->3)-N-acetyl-alpha-D-galactosaminyldiphospho-ditrans,octacis-undecaprenol

MetaCyc CPD-24150

Formed in:
- UDPglucuronate + alpha-D-Gal-(1->6)-alpha-D-Man-(1->2)-alpha-D-Man-(1->3)-alpha-D-GalNAc-PP-Und <=> UDP + H+ + beta-D-GlcA-(1->4)-alpha-D-Gal-(1->6)-alpha-D-Man-(1->2)-alpha-D-Man-(1->3)-alpha-D-GalNAc-PP-Und (rxn59099)
- H+ [outside] + beta-D-GlcA-(1->4)-alpha-D-Gal-(1->6)-alpha-D-Man-(1->2)-alpha-D-Man-(1->3)-alpha-D-GalNAc-PP-Und [inside] <=> H+ [inside] + beta-D-GlcA-(1->4)-alpha-D-Gal-(1->6)-alpha-D-Man-(1->2)-alpha-D-Man-(1->3)-alpha-D-GalNAc-PP-Und [outside] (rxn59274)
Consumed in:
- an NDP-D-ribose + beta-D-GlcA-(1->4)-alpha-D-Gal-(1->6)-alpha-D-Man-(1->2)-alpha-D-Man-(1->3)-alpha-D-GalNAc-PP-Und <=> Nucleoside-Diphosphates + beta-D-Ribf-(1->4)-beta-D-GlcA-(1->4)-alpha-D-Gal-(1->6)-alpha-D-Man-(1->2)-alpha-D-Man-(1->3)-alpha-D-GalNAc-PP-Und (rxn58778)
- UDP-glucose + beta-D-GlcA-(1->4)-alpha-D-Gal-(1->6)-alpha-D-Man-(1->2)-alpha-D-Man-(1->3)-alpha-D-GalNAc-PP-Und <=> UDP + H+ + beta-D-Glc-(1->6)-[beta-D-GlcA-(1->4)]-alpha-D-Gal-(1->6)-alpha-D-Man-(1->2)-alpha-D-Man-(1->3)-alpha-D-GalNAc-PP-Und (rxn59842)
- 2 beta-D-GlcA-(1->4)-alpha-D-Gal-(1->6)-alpha-D-Man-(1->2)-alpha-D-Man-(1->3)-alpha-D-GalNAc-PP-Und <=> H+ + Bactoprenyl diphosphate + Shigella boydii serotype 6 O antigen (rxn59995)